Common osteogenic pathways
Emerging potential of engineered nanozymes in periodontitis treatment: from monotherapy to hierarchical therapy. Jiazhuo Song, et al. J Nanobiotechnology. 2026;24(NA). PMC12918443, F12

Schematic diagram of common osteogenic pathways. (A) Simplified diagram of the Wnt/β-catenin pathway, Wnt binds to its receptor to inhibit GSK-3β activity, stabilizes β-catenin and promotes its nuclear translocation, thereby activating Runx2 and Osterix expression. (B) Simplified diagram of the BMP/Smad pathway, After BMP binds to its receptor, it phosphorylates Smad1/5/8, forming a complex that enters the cell nucleus and upregulates the expression of osteogenic-related genes such as Runx2, Osterix, ALP, and COL1. (C) Simplified diagram of the RANKL/OPG pathway, OPG acts as a “pseudo-receptor” to antagonize RANKL, and maintains the balance between bone resorption and formation by regulating the RANKL/OPG ratio during osteogenesis. Schematic diagram by Biorender

Text mining of the figure suggests these Homo sapiens genes: CTNNB1, GAB2, APC, TRAF3, TRAF2, TRAF5, MITF, TAB2, TAB1, RUNX2, TRAF6, NFATC1
